MNXR144823: Model-specific reaction, used to group lipid formation for biomass production (carbon limited)

Reaction: 0.002884 Lecithin (MNXM1107699) + 0.000373 ps_BS (MNXM1108037) + 0.000125 ergosta-5,7,22,24(28)-tetraen-3beta-ol (MNXM1109) + 0.000697 phosphatidylethanolamine (MNXM115) + 9.6e-05 episterol (MNXM1370094) + 0.000206 acyl-acid (MNXM3895) + 0.000812 ergosteryl ester (MNXM5739) + 5.6e-05 4,4-dimethylzymosterol (MNXM728841) + 0.001531 1-Phosphatidyl-myo-inositol (MNXM730340) + 0.000114 fecosterol (MNXM731707) + 0.000781 Triglyceride (MNXM732994) + 3.2e-05 lanosterol (MNXM736942) + 1.5e-05 zymosterol (MNXM738369) + 0.005603 ergosterol (MNXM741449) + 6.6e-05 inositol-mannose-P-inositol-P-D-ceramide (MNXM8742) + 0.000351 inositol-mannose-P-inositol-P-P-ceramide (MNXM8743) = BIOMASS + lipids (MNXM96591)
Not balanced or not checked.
Compounds:
- Lecithin (MNXM1107699; seedM:cpd11624), C10H18NO8P*2, charge 0, SMILES [*]C(=O)OCC(COP(=O)([O-])OCC[N+](C)(C)C)OC([*])=O
- ps_BS (MNXM1108037; seedM:cpd11455), C8H11NO10P*2, charge -1, SMILES [*]C(=O)OCC(COP(=O)([O-])OC[C@H]([NH3+])C(=O)[O-])OC([*])=O
- ergosta-5,7,22,24(28)-tetraen-3beta-ol (MNXM1109; chebi:18249), C28H42O, charge 0, SMILES C=C(/C=C/[C@@H](C)[C@H]1CC[C@H]2C3=CC=C4C[C@@H](O)CC[C@]4(C)[C@H]3CC[C@]12C)C(C)C
- phosphatidylethanolamine (MNXM115; chebi:16038), C7H12NO8P*2, charge 0, SMILES [*]C(=O)OCC(COP(=O)(O)OCCN)OC([*])=O
- episterol (MNXM1370094; chebi:23929), C28H46O, charge 0, SMILES C=C(CC[C@@H](C)[C@H]1CC[C@H]2C3=CC[C@H]4C[C@@H](O)CC[C@]4(C)[C@H]3CC[C@]12C)C(C)C
- acyl-acid (MNXM3895; seedM:cpd16863)
- ergosteryl ester (MNXM5739; chebi:52320), C29H43O2*, charge 0, SMILES [*]C(=O)O[C@H]1CC[C@@]2(C)C(=CC=C3[C@@H]4CC[C@H]([C@H](C)/C=C/[C@H](C)C(C)C)[C@@]4(C)CC[C@@H]32)C1
- 4,4-dimethylzymosterol (MNXM728841; seedM:cpd15210)
- 1-Phosphatidyl-myo-inositol (MNXM730340; seedM:cpd11822)
- fecosterol (MNXM731707; chebi:17038), C28H46O, charge 0, SMILES C=C(CC[C@@H](C)[C@H]1CC[C@H]2C3=C(CC[C@]12C)[C@@]1(C)CC[C@H](O)C[C@@H]1CC3)C(C)C
- Triglyceride (MNXM732994; seedM:cpd11677), C6H5O6*3, charge 0, SMILES [*]C(=O)OCC(COC([*])=O)OC([*])=O
- lanosterol (MNXM736942; chebi:16521), C30H50O, charge 0, SMILES CC(C)=CCC[C@@H](C)[C@H]1CC[C@@]2(C)C3=C(CC[C@]12C)[C@@]1(C)CC[C@H](O)C(C)(C)[C@@H]1CC3
- zymosterol (MNXM738369; chebi:18252), C27H44O, charge 0, SMILES CC(C)=CCC[C@@H](C)[C@H]1CC[C@H]2C3=C(CC[C@]12C)[C@@]1(C)CC[C@H](O)C[C@@H]1CC3
- ergosterol (MNXM741449; chebi:16933), C28H44O, charge 0, SMILES CC(C)[C@@H](C)/C=C/[C@@H](C)[C@H]1CC[C@H]2C3=CC=C4C[C@@H](O)CC[C@]4(C)[C@H]3CC[C@]12C
- inositol-mannose-P-inositol-P-D-ceramide (MNXM8742; seedM:cpd16809)
- inositol-mannose-P-inositol-P-P-ceramide (MNXM8743; seedM:cpd16810)
- BIOMASS (BIOMASS; mnx:BIOMASS)
- lipids (MNXM96591; seedM:cpd16817)

The same reaction in each source database:
- ModelSEED rxn12877 (Model-specific reaction, used to group lipid formation for biomass production (carbon limited); CLIPIDS): 0.005603 Ergosterol + 3.2e-05 Lanosterol + 0.000114 Fecosterol + 1.5e-05 Zymosterol + 0.000125 5,7,22,24(28)-Ergostatetraenol + 0.000373 ps_BS + 0.000697 Phosphatidylethanolamine + 0.002884 Lecithin + 0.000781 Triglyceride + 0.001531 1-Phosphatidyl-myo-inositol + 9.6e-05 Episterol + 5.6e-05 4,4-dimethylzymosterol + 0.000812 ergosterol-ester + 6.6e-05 inositol-mannose-P-inositol-P-D-ceramide + 0.000351 inositol-mannose-P-inositol-P-P-ceramide + 0.000206 acyl-acid = BIOMASS + lipids
